Toluene degradation in Acinetobacter baumannii AB5075
Subsystem of Curated model of A. baumannii AB5075 (BioModels MODEL2406250009), a genome-scale metabolic model of Acinetobacter baumannii AB5075. It holds 3 reactions and 2 genes.
The model assigns no subsystems; reactions are grouped by the KEGG pathway of their KEGG reaction, so a group may be only a fragment of its pathway.

1. Benzyl alcohol dehydrogenase (BZALDH), EC 1.1.1.90, 1.1.1.1, 1.1.1.21
   Nicotinamide adenine dinucleotide + Benzyl alcohol <-> H+ + Nicotinamide adenine dinucleotide - reduced + Benzaldehyde  (cytosol)
   Genes: ABUW_3216

2. Benzaldehyde dehydrogenase (BZDH), EC 1.2.1.29, 1.2.1.28
   H2O + Nicotinamide adenine dinucleotide + Benzaldehyde -> 2 H+ + Nicotinamide adenine dinucleotide - reduced + Benzoate  (cytosol)

3. 4-hydroxybenzaldehyde dehydrogenase (VNDH_2), EC 1.2.1.64, 1.2.1.28
   H2O + Nicotinamide adenine dinucleotide + 4-Hydroxybenzaldehyde -> 4-Hydroxybenzoate + 2 H+ + Nicotinamide adenine dinucleotide - reduced  (cytosol)
   Genes: ABUW_2779